Candidate Homo sapiens genes, from OCR of the figure and alias matching: ABCG1, PPARA, ABCA1, ACOX1, CPT1A, CD36, TLR2, TLR4, MYD88

Caption: Mechanisms of action of TCM prescriptions and natural bioactive molecules in atherosclerosis therapy by targeting peroxisome proliferator-activated receptors (PPARs). TCM prescriptions and natural bioactive molecules including flavonoids, natural acids, alkaloids, terpenoids, and phenolic compounds mainly decreases lipid accumulation by activating AMP-activated protein kinase (AMPK) and the subsequent signaling pathways including PPARα/carnitine palmitoyl transferase (CPT)-1 and acyl-CoA oxidase 1 (ACOX1)-mediated fatty acid β-oxidation in liver and PPARγ/liver X receptor (LXR) α/ATP-binding cassette transporter (ABC) A1/ABCG1-mediated cholesterol efflux from macrophages to apolipoprotein (Apo) A1 and high-density lipoprotein (HDL) particles, thereby decreasing foam cell formation. Moreover, some TCM prescriptions and natural molecules may decrease cluster of differentiation (CD) 36-mediated lipid absorption via suppressing PPARγ, thereby reducing lipid accumulation in macrophages. Notably, TCM prescriptions and natural molecules primarily ameliorate inflammation by suppressing mitogen-activated protein kinase (MAPK)/nuclear factor kappa B (NK-κB) and phosphoinositide-3 kinase (PI3K)/protein kinase B (AKT/PKB)/NK-κB signaling pathways through activation of PPARγ. Furthermore, these natural compounds can inhibit Toll-like receptor (TLR)4/myeloid differentiation factor 88 (MyD88)/NF-κB signaling pathway and promote macrophage shift to an anti-inflammatory M2 type through activation of PPARα. Notably, natural compounds may stimulate PPARγ coactivator (PGC)-1β–estrogen related receptor α to activate PPARβ/PPARγ signaling pathways and enhance protein kinase A (PKA)/AMPK signaling pathway to upregulate PPARα in the liver. Except for NF-κB, nuclear transcription factor activator protein 1 (AP-1) is involved in the modulatory effects of PPARs on anti-inflammation. These beneficial effects of TCMs are supposed to retard the development of atherosclerosis. IKK: inhibitor of nuclear factor κB kinase subunit; IL: interleukin; TNF-α: tumor necrosis factor α
Paper: Natural products in atherosclerosis therapy by targeting PPARs: a review focusing on lipid metabolism and inflammation. Yan Zhang, et al. Front Cardiovasc Med. 2024;11(NA). PMC11064802, F1
Pathway figure: Action of TCM prescriptions and natural bioactive molecules in atherosclerosis therapy by targeting peroxisome proliferator-activated receptors (PPARs)
